Organism: Homo sapiens

Ligands in cell-cell communication lists:
1. HLA-C (HLA class I histocompatibility antigen, C alpha chain): listed by CellChatDB (via LIANA), CellChatDB v2, CellPhoneDB (via LIANA), CellPhoneDB v5, CellTalkDB, Cellinker (via LIANA), ConnectomeDB2025, ICELLNET (via LIANA), ICELLNET v2, LIANA consensus, LRdb, NicheNet v1, NicheNet v2, OmniPath ligrecextra, Ramilowski 2015, connectomeDB2020, iTALK; MHC-I signalling; cell-cell contact; Signaling by HLA; ligand-receptor; Checkpoint: KIR; plasma membrane ligand; literature supported; stimulation; PMID 28484462, 11955593, 15580655, 15607823, 10429675, 9378975, 11323700, 10820396, 11163076, 12794140, 11009104, 12454284, 9686591, 9768753, 28352266, 16141329, 19858347, 28546555, 18624290, 31519864, 12853576
2. B2M (Beta-2-microglobulin): listed by CellTalkDB, LIANA consensus, LRdb, OmniPath ligrecextra, Ramilowski 2015, iTALK; putative; PMID 32196115
3. HLA-A (HLA class I histocompatibility antigen, A alpha chain): listed by CellTalkDB, LIANA consensus, LRdb, OmniPath ligrecextra, Ramilowski 2015, iTALK; putative; stimulation; PMID 22772445
4. HLA-B (HLA class I histocompatibility antigen, B alpha chain): listed by Cellinker (via LIANA)

Receptor: KIR2DL1
Protein name: Killer cell immunoglobulin-like receptor 2DL1